MNXR135327: (3R)-3-Hydroxypalmitoyl-[acyl-carrier protein] hydro-lyase

Reaction: (3R)-3-Hydroxypalmitoyl-[acyl-carrier protein] = 2-Hexadecenoyl-[acyl-carrier protein] + H2O
Not balanced or not checked.
Compounds:
- (3R)-3-Hydroxypalmitoyl-[acyl-carrier protein] (MNXM733097; keggC:C04633), C16H31O2S*, charge 0, SMILES [*]SC(=O)C[C@H](O)CCCCCCCCCCCCC
- 2-Hexadecenoyl-[acyl-carrier protein] (MNXM8061; seedM:cpd12529)
- H2O (WATER; mnx:WATER), H2O, charge 0, SMILES [H]O[H]
EC numbers: 4.2.1.61 (Transferred entry: 4.2.1.59)

The same reaction in each source database:
- ModelSEED rxn06698 ((3R)-3-Hydroxypalmitoyl-[acyl-carrier protein] hydro-lyase; R04462): R-3-hydroxypalmitoyl-acyl-carrierprotein- = H2O + 2-Hexadecenoyl-[acyl-carrier protein]
